Relations of Homo sapiens PEX11B in Comparative Toxicogenomics Database, through Pathway Commons

PEX11B is affected by (-)-epigallocatechin 3-gallate [PMID 22079256]; 2-methylcholine [PMID 21179406]; Bisphenol B [PMID 34186270]; Lactic Acid [PMID 30851411]; Vincristine [PMID 23649840]; aristolochic acid A [PMID 33212167]; bis(2-ethylhexyl) phthalate [PMID 31163220]; cyclosporin A [PMID 20106945, 25562108]; doxorubicin [PMID 29803840]; ivermectin [PMID 32959892]; nickel atom [PMID 23195993]; paracetamol [PMID 22230336, 25704631]; potassium chromate [PMID 22079256]; sunitinib [PMID 31533062]; temozolomide [PMID 31758290]; testosterone [PMID 33359661].